Macroautophagy
Rostock disease maps (immune cells, liver, lysosome). Organism: Homo sapiens.

Interactions:
- PRKAA1 [Hepatocyte] => PRKAA1 {phosphorylated at T172} [Hepatocyte] (catalysed by cellular response to glucose starvation [Hepatocyte], response to amino acid starvation [Hepatocyte]; PMID 8955377, 29973599, 29507183)
- PRKAA1 {phosphorylated at T172} [Hepatocyte] + PRKAG1 [Hepatocyte] + PRKAB1 [Hepatocyte] => ampk complex (PRKAB1:PRKAG1:PRKAA1 {phosphorylated at T172}) [Hepatocyte] (association; PMID 27034026)
- ULK1 [Hepatocyte] => ULK1 {phosphorylated} [Hepatocyte] (catalysed by ampk complex (PRKAB1:PRKAG1:PRKAA1 {phosphorylated at T172}) [Hepatocyte]; Phosphorylation of S317 residue; PMID 31776981)
- RPTOR [Hepatocyte] => RPTOR {phosphorylated} [Hepatocyte] (catalysed by ULK1 {phosphorylated} [Hepatocyte]; PMID 21258367)
- ULK1 {phosphorylated} [Hepatocyte] + RB1CC1 {phosphorylated} [Hepatocyte] + ATG13 {phosphorylated} [Hepatocyte] + ATG101 {phosphorylated} [Hepatocyte] => autophagy initiation complex (RB1CC1 {phosphorylated}:ATG101 {phosphorylated}:ATG13 {phosphorylated}:ULK1 {phosphorylated}) [Hepatocyte] (association; PMID 23295650)
- ATG13 [Hepatocyte] => ATG13 {phosphorylated} [Hepatocyte] (catalysed by ULK1 {phosphorylated} [Hepatocyte]; PMID 19690328)
- ATG101 [Hepatocyte] => ATG101 {phosphorylated} [Hepatocyte] (catalysed by ULK1 {phosphorylated} [Hepatocyte]; PMID 19597335)
- RB1CC1 [Hepatocyte] => RB1CC1 {phosphorylated} [Hepatocyte] (catalysed by ULK1 {phosphorylated} [Hepatocyte]; PMID 19690328)
- ULK1 [Hepatocyte] => ULK1 {phosphorylated} [Hepatocyte] (catalysed by ULK1 {phosphorylated} [Hepatocyte]; PMID 31554253)
- AKT1S1 [Hepatocyte] + MTOR [Hepatocyte] + MLST8 [Hepatocyte] + RPTOR [Hepatocyte] => mtorc1 complex (AKT1S1:MLST8:MTOR:RPTOR) [Hepatocyte] (association; inhibited by RPTOR {phosphorylated} [Hepatocyte], rapamycin [Hepatocyte]; PMID 7822316)
- mtorc1 complex (AKT1S1:MLST8:MTOR:RPTOR) [Hepatocyte] stimulates positive regulation of cell growth [Hepatocyte] (PMID 22025673)
- mtorc1 complex (AKT1S1:MLST8:MTOR:RPTOR) [Hepatocyte] stimulates positive regulation of glycolytic process [Hepatocyte] (PMID 30320109)
- mtorc1 complex (AKT1S1:MLST8:MTOR:RPTOR) [Hepatocyte] stimulates negative regulation of autophagy [Hepatocyte] (PMID 20865012)
- PIK3C3 [Hepatocyte] + BECN1 [Hepatocyte] + PIK3R4 [Hepatocyte] + ATG14 [Hepatocyte] => pi3k complex class iii (PIK3C3:PIK3R4:ATG14:BECN1) [Hepatocyte] (association; catalysed by autophagy initiation complex (RB1CC1 {phosphorylated}:ATG101 {phosphorylated}:ATG13 {phosphorylated}:ULK1 {phosphorylated}) [Hepatocyte]; PMID 29371398)
- autophagy initiation complex (RB1CC1 {phosphorylated}:ATG101 {phosphorylated}:ATG13 {phosphorylated}:ULK1 {phosphorylated}) [Hepatocyte] stimulates phagophore assembly site [Hepatocyte] (PMID 24070467)
- phosphatidylinositol [Hepatocyte] => pi3p [Hepatocyte] (catalysed by pi3k complex class iii (PIK3C3:PIK3R4:ATG14:BECN1) [Hepatocyte]; PMID 26865532)
- pi3k complex class iii (PIK3C3:PIK3R4:ATG14:BECN1) [Hepatocyte] stimulates phagophore assembly site [Hepatocyte] (PMID 26865532)
- ZFYVE1 [Hepatocyte] + pi3p [Hepatocyte] => pi3p-zfyve1 complex (ZFYVE1:PI3P) [Hepatocyte] (association; PMID 27391591)
- pi3p [Hepatocyte] + WIPI2 [Hepatocyte] => pi3p-wipi2 complex (PI3P:WIPI2) [Hepatocyte] (association; PMID 25568150, 27391591)
- pi3p-zfyve1 complex (ZFYVE1:PI3P) [Hepatocyte] stimulates phagophore assembly site [Hepatocyte] (PMID 27391591)
- phagophore assembly site [Hepatocyte] => phagophore [Early phagosome] (transport; PMID 29233870)
- phagophore [Early phagosome] stimulates autophagosome assembly [Early phagosome] (PMID 22240478)
- autophagosome assembly [Early phagosome] stimulates autophagosome maturation [autophagosome]
- autophagosome maturation [autophagosome] stimulates autophagosome-lysosome fusion [Hepatocyte] (PMID 28933638)
- lysosomal enzymes (Lipases {Family}:Proteases {Family}:Lysozymes {Family}:Cathepsins {Family}) {Family} [Lysosome] => lysosomal enzymes (Lipases {Family}:Proteases {Family}:Lysozymes {Family}:Cathepsins {Family}) {Family} [Phagolysosome] (transport; catalysed by autophagosome-lysosome fusion [Hepatocyte])
- unwanted proteins {ubiquitinated} [Matured autophagosome] => unwanted proteins {ubiquitinated} [Phagolysosome] (transport; catalysed by autophagosome-lysosome fusion [Hepatocyte])
- autophagosome-lysosome fusion [Hepatocyte] activates Macroautophagy [Autophagosome]
- unwanted proteins {ubiquitinated} [Phagolysosome] => (degraded) (catalysed by lysosomal enzymes (Lipases {Family}:Proteases {Family}:Lysozymes {Family}:Cathepsins {Family}) {Family} [Phagolysosome], h+ [Phagolysosome])
- pi3p-wipi2 complex (PI3P:WIPI2) [Hepatocyte] stimulates phagophore assembly site [Hepatocyte] (PMID 27391591)
- unwanted proteins [Hepatocyte] => unwanted proteins {ubiquitinated} [Hepatocyte] (catalysed by UBE1 [Hepatocyte]; E3 ligase transfers ubiquitin to specific protein targets and is critical for conferring the substrate specificity https://www.intechopen.com/books/autophagy-in-current-trends-in-cellular-physiology-and-pathology/the-role-of-ubiquitin-system-in-autophagy; PMID 14744430, 19352404, 19773779)
- unwanted proteins {ubiquitinated} [Hepatocyte] => SQSTM1 [autophagosome] (PMID 19450525, 19502794, 25013806)
- unwanted proteins {ubiquitinated} [Hepatocyte] => NBR1 [autophagosome] (PMID 19450525, 19502794, 25013806)
- SQSTM1 [autophagosome] + NBR1 [autophagosome] => lc3 complex (MAP1LC3B:phosphatidylethanolamine) [autophagosome] (association; PMID 19502794)
- lc3 complex (MAP1LC3B:phosphatidylethanolamine) [autophagosome] => MAP1LC3B [Hepatocyte] (PMID 28302910)
- MAP1LC3B [Hepatocyte] => MAP1LC3B [Matured autophagosome] (PMID 28302910)
- MAP1LC3B [Hepatocyte] + phosphatidylethanolamine [Hepatocyte] => lc3 conjugation system (phosphatidylethanolamine:MAP1LC3B) [Early phagosome] (association; catalysed by ATG3 [Hepatocyte], ATG7 [Hepatocyte], atg12-atg5-atg16 complex (ATG5:ATG12:ATG16L1) [Hepatocyte]; https://www.novusbio.com/support/faqs-autophagy-and-lc3; PMID 22078875, 18690009, 22736434)
- MAP1LC3B [Matured autophagosome] => hops complex (VPS33A:VPS16:VPS11:VPS18:VPS39:VPS41) [Hepatocyte] (PMID 28302910)
- hops complex (VPS33A:VPS16:VPS11:VPS18:VPS39:VPS41) [Hepatocyte] stimulates autophagosome-lysosome fusion [Hepatocyte] (PMID 28933638)
- lc3 conjugation system (phosphatidylethanolamine:MAP1LC3B) [Early phagosome] => lc3 complex (MAP1LC3B:phosphatidylethanolamine) [autophagosome] (transport; PMID 22078875, 18690009, 22736434)
- RAB7A [Lysosome] + RILP [Lysosome] + PLEKHM1 [Lysosome] => rap7 complex (PLEKHM1:RILP:RAB7A) [Lysosome] (association; PMID 28302910)
- rap7 complex (PLEKHM1:RILP:RAB7A) [Lysosome] => hops complex (VPS33A:VPS16:VPS11:VPS18:VPS39:VPS41) [Hepatocyte] (PMID 28302910, 25498145)
- lysosome associated membrane proteins (lamp) (LAMP1:LAMP2:LAMP3:CD68:LAMP5) {Family} [Lysosome] activates autophagosome-lysosome fusion [Hepatocyte] (PMID 28691037)
- lysosome associated membrane proteins (lamp) (LAMP1:LAMP2:LAMP3:CD68:LAMP5) {Family} [Lysosome] => lysosome associated membrane proteins (lamp) (LAMP1:LAMP2:LAMP3:CD68:LAMP5) {Family} [Phagolysosome] (transport)
- VAMP8 [Lysosome] + STX17 [Matured autophagosome] + SNAP29 [Matured autophagosome] + ATG14 [Matured autophagosome] => stx17-snap29-vamp8 complex (VAMP8:SNAP29:ATG14:STX17) [Hepatocyte] (association; PMID 28933638, 28124989, 25686604)
- h+ [Hepatocyte] => h+ [Phagolysosome] (transport; catalysed by v-atpase [Phagolysosome]; Acidification of the phagosome lumen results from the gradual accumulation of active V-ATPases on the phagosome membrane. This V-ATPase is a multimeric protein complex that translocates protons (H+) into the lumen of the phagosome using cytosolic ATP as an energy source. In order to keep an electrical balance across the phagosome membrane, negative anions (mainly Cl−) also move inside, while cations (such as K+ and Na+) move outside. Phagolysosomes are highly acidic (pH as low as 4.5) thanks to the large number of V-ATPase molecules on their membrane.; PMID 28691037)
- EPG5 [Hepatocyte] => rap7 complex (PLEKHM1:RILP:RAB7A) [Lysosome] (PMID 27588602)
- EPG5 [Hepatocyte] => stx17-snap29-vamp8 complex (VAMP8:SNAP29:ATG14:STX17) [Hepatocyte] (PMID 27301672, 28302910)
- EPG5 [Hepatocyte] => MAP1LC3B [Matured autophagosome] (PMID 27301672, 27588602)
- ATG9 [ATG9 containing vesicle] stimulates phagophore assembly site [Hepatocyte] (PMID 22826119, 18829864)
- STX17 [Hepatocyte] => STX17 [Matured autophagosome] (transport; stimulated by response to starvation [Hepatocyte]; PMID 23217709)
- atg5-12 (ATG5:ATG12) [Hepatocyte] + ATG16L1 [Hepatocyte] => atg12-atg5-atg16 complex (ATG5:ATG12:ATG16L1) [Hepatocyte] (association; PMID 24396643)
- MAP1LC3A [Hepatocyte] => MAP1LC3B [Hepatocyte] (catalysed by ATG4A [Hepatocyte]; ATG3 (E2 ubiquitin-conjugating enzyme) to catalyze the MAP1LC3A-I conjugation with phosphatidylethanolamine, to form MAP1LC3A-II https://www.novusbio.com/research-areas/autophagy/signaling-pathway; PMID 24396643)
- ATG5 [Hepatocyte] + ATG12 [Hepatocyte] => atg5-12 (ATG5:ATG12) [Hepatocyte] (association; catalysed by ATG7 [Hepatocyte], ATG10 [Hepatocyte]; Role of Autophagy in the Control of Body Metabolism; PMID 24396643)

Genes: PRKAB1, PRKAG1, PRKAA1, AKT1S1, MLST8, MTOR, RPTOR, RB1CC1, ATG101, ATG13, ULK1, PIK3C3, PIK3R4, ATG14, BECN1, ZFYVE1, WIPI2, ATG5, ATG12, ATG16L1, MAP1LC3B, VPS33A, VPS16, VPS11, VPS18, VPS39, VPS41, PLEKHM1, RILP, RAB7A, VAMP8, SNAP29, LAMP1, LAMP2, LAMP3, CD68, LAMP5, STX17, MAP1LC3A, ATG3, ATG10, NBR1, SQSTM1, ATG4A, UBA1, EPG5, ATG7

Small molecules and drugs: PI3P, phosphatidylethanolamine, rapamycin, phosphatidylinositol, pi3p, h+

Outcomes and processes: cellular response to glucose starvation, response to amino acid starvation, positive regulation of cell growth, positive regulation of glycolytic process, negative regulation of autophagy, phagophore assembly site, phagophore, autophagosome assembly, autophagosome maturation, autophagosome-lysosome fusion, response to starvation, Macroautophagy